Reaction: gly-L-gly (MNXM525980) [side 1] = gly-L-gly (MNXM525980) [side 2]
Mass and charge balanced. Transport between compartments.
Compounds:
- gly-L-gly (MNXM525980; seedM:cpd29692)

The same reaction in each source database:
- ModelSEED: gly-L-gly [inside] = gly-L-gly [outside]

Names: Dipeptide transport (gly-glu) (extracellular to periplasm); DIPEPGEtex; Dipeptide transport (gly-glu)

Source identifiers: ModelSEED rxn30273
MetaNetX MNXR179196
